Organism: Mus musculus

Receptors in cell-cell communication lists:
- Itga1+Itgb1: listed by Baccin 2020; ecm ligand; curators' verdict: correct; PMID 16988024
- Itga7+Itgb1: listed by Baccin 2020; ecm ligand; curators' verdict: correct; PMID 16988024

Ligand: Lam|Lama2